DCHS1
Organism: Homo sapiens
Identifier: Q96JQ0
Protein name: Protocadherin-16

Regulation collected from pathway and interaction resources:
FAT4 (Protocadherin Fat 4) acts on DCHS1 [CellTalkDB, Cellinker, EMBRACE, Fantom5, HINT, Ramilowski2015, STRING, connectomeDB2020, iTALK; PMID 24056717, 21303848, 36797229]

Intercellular roles and location: adhesion, cell adhesion, cell surface, cell surface ligand, extracellular, intracellular, plasma membrane, plasma membrane transmembrane, transmembrane, transmembrane predicted